EC 3.2.1.B26: Sulfolobus solfataricus beta-glycosidase (BRENDA) (part 6 of 6)

Purification:
- His-Trap column chromatography, and Superdex 200 gel filtration; Saccharolobus solfataricus [Shin 2017]
- His6-tagged mutant enzyme; Saccharolobus solfataricus [Corbett 2001]
- Ni-Sepharose column chromatography; Saccharolobus solfataricus [Nguyen 2016]
- purification of mutant proteins E206Q and E387Q to homogeneity using the Schistosoma japonicum glutathione S-transferase fusion system; Saccharolobus solfataricus [Moracci 1996]
- purification of mutant proteins E206Q and E387Q to homogeneity using the Schistosoma japonicum glutathione-S-transferase fusion system; Saccharolobus solfataricus [Moracci 1996]
- purification of the expressed beta-glycosidase by cell autolysis and thermal precipitation of extracts; Saccharolobus solfataricus [Morana 1995]
- to homogeneity, recombinant enzyme; Saccharolobus solfataricus [D'Auria 1996a]

Renaturation:
- guanidine-induced denaturation is reversible when the protein concentration is lower than 0.01 mg/ml. In the range 2-4 M guanidine-HCl, there is an equilibrium among tetrameric, dimeric, and monomeric species. These findings indicate that the guanidine-induced denaturation is not a two-state transition with concomitant unfolding and dissociation of the four subunits. A mechanism involving a dimeric intermediate species is proposed and is able to fit the experimental fluorescence intensity transition profiles, allowing the estimation of the total denaturation Gibbs energy change at 25°C and pH 6.5; Saccharolobus solfataricus [Catanzano 1998]

Application:
- analysis (reporter genes in molecular biology); Saccharolobus solfataricus [D'Auria 1996a]
- food industry (the enzyme suitable for hydrolysis of lactose at temperatures at 70-80°C); Saccharolobus solfataricus [Petzelbauer 1999]
- food industry (the immobilized enzyme is useful for the hydrolysis of lactose in whey or milk by using a packed-bed enzyme reactor operated at 70°C); Saccharolobus solfataricus [Petzelbauer 2002b]
- nutrition (catalyst of lactose hydrolysis in dairy products in the food industry); Saccharolobus solfataricus [D'Auria 1996a]
- synthesis (a continuous stirred-tank reactor charged with the enzyme and operated at steady-state conditions could be a useful reaction system for the production of galacto-oligosaccharides in which composition is narrower and more easily programmable, in terms of the individual components contained, as compared to the batchwise reaction); Saccharolobus solfataricus [Petzelbauer 2002a]
- synthesis (application of the alpha-L-arabinofuranosidase from Caldicellulosiruptor saccharolyticus along with the beta-glycosidase from Sulfolobus solfataricus to yield ginsenoside compound K from the protopanaxadiol-type ginsenosides in red-ginseng extracts. The optimal reaction conditions are pH 6.0, 80°C, 2 U/ml beta-glucosidase, 3 U/ml alpha-L-arabinofuranosidase, and 7.5 g/l ginsenosides in red-ginseng extract. Under these optimized conditions 4.2 g/l ginsenoside compound K from 7.5 g/l protopanaxadiol-type ginsenosides is obtained in 12 h without other ginsenosides, with a molar yield of 100% and a productivity of 348 mg/l/h); Saccharolobus solfataricus [Shin 2015]
- synthesis (development of a continuous cellobiose hydrolysis system for glucose production with a high degree of conversion by the enzyme immobilized on chitosan activated with glutaraldehyde); Saccharolobus solfataricus [D'Auria 1996b]
- synthesis (enzymatic synthesis of 2-beta-D-galactopyranosyloxyethyl methacrylate starting from 2-hydroxyethyl methacrylate and 4-nitrophenyl-beta-D-galactopyranoside); Saccharolobus solfataricus [Santin 1996]
- synthesis (enzymatic synthesis of polyol- and masked polyol-glycosides. The enzyme performs the synthesis of glycosides in a competitive high yield compared with that obtained with mesophilic enzymes. It permits the use of a wide variety of acceptors including tetritol compounds and their masked or protected derivatives. The synthesis of glucosides of 2,3-isopropylidene protected pure enantiomers of threitol shows the possibility of obtaining reasonable yields of products in the presence of a scarce amount of the acceptor by adding aliquots of donor at time intervals, in such a way that a molar excess of acceptor was maintained, thus avoiding undesirable formation of glycosides of the donor or enzymatic hydrolysis of the product); Saccharolobus solfataricus [Tricone 1995]
- synthesis (formation of mannosides and xylosides by transglycosylation); Saccharolobus solfataricus [Hancock 2005]
- synthesis (industrial production of galactooligosaccharides, very efficient enzyme for the synthesis of beta-galactooligosaccharides because of its high product yields, transfer rates, substrate specificity, and thermostability); Saccharolobus solfataricus [Reuter 1999]
- synthesis (optimization of hexyl-beta-D-glycoside synthesis from lactose in hexanol at low water activity and high temperature. Compared to other beta-glycosidases in lactose conversion into alkyl glycoside, the enzyme shows high activity in a hexanol one-phase system and synthesized high yields of both hexyl-beta-D-galactoside and hexyl-beta-D-glucoside. Using 32 g/l lactose (93 mM), the enzyme synthesizes yields of 41% galactoside (38.1 mM) and 29% glucoside (27.0 mM)); Saccharolobus solfataricus [Hansson 2002a]
- synthesis (synthesis of 2-deoxyglycosides and 2-deoxygalactosides from glucal or galactal as donors. The yields observed with alkyl acceptors confirms that the robustness of the biocatalyst is of great help in designing practical syntheses of pure beta-anomers of 2-deoxy derivatives of 4-penten-1-ol (obtained in 80% yield at 20 fold molar excess) and 3,4-dimethoxybenzyl alcohol (obtained in 19% yield at 3.3 fold molar excess). The attachment of 2-deoxyglyco units is performed on various pyranosidic acceptors (4-nitrophenyl alpha-D-glucopyranoside, 2-nitrophenyl 2-deoxy-N-acetyl-alpha-D-glucosamine and 4-nitrophenyl 2-deoxy-N-acetyl-beta-D-glucosamine). At low molecular excesses of the acceptors, satisfactory yields (20-40%) of chromophoric 2-deoxy di- and trisaccharides are obtained); Saccharolobus solfataricus [Tricone 2001]
- synthesis (synthesis of ginsenoside K (20-O-beta-D-glucopyranosyl-20(S)-protopanaxadiol) by a recombinant enzyme. 20-O-beta-D-Glucopyranosyl-20(S)-protopanaxadiol has anti-tumor, anti-inflammatory, anti-allergic and hepatoprotective effects); Saccharolobus solfataricus [Noh 2009]
- synthesis (the immobilized enzyme is useful for the production of galactooligosaccharides by using a packed-bed enzyme reactor operated at 70°C); Saccharolobus solfataricus [Petzelbauer 2002b]
- synthesis high yield production of hydroxytyrosol from a commercially available oleuropein by using the immobilised recombinant EcSbgly from the hyperthermophilic archaeon Sulfolobus solfataricus on chitosan support; Saccharolobus solfataricus [Briante 2000]

Names used:
- beta-D-glycosidase; Saccharolobus solfataricus [Grogan 1991]
- beta-glucosidase; Saccharolobus solfataricus [Cobucci-Ponzano 2010]
- beta-Gly; Saccharolobus solfataricus [Perugino 2003]
- beta-glycosidase; Saccharolobus solfataricus [Shin 2017, Nguyen 2016, Choi 2018]
- Bgl; Saccharolobus solfataricus [Shin 2017]
- bgly; Saccharolobus solfataricus [Nguyen 2016, Shin 2015]
- EcSbgly; Saccharolobus solfataricus [Briante 2000]
- GH1 beta-glycosidase; Saccharolobus solfataricus [Gloster 2004]
- LACS; Saccharolobus solfataricus [Haseltine 1999a, Hansson 2002a, Kaper 2002, Hancock 2005, Corbett 2001, Haseltine 1999b, Shin 2015]
- Sbeta-gly; Saccharolobus solfataricus [Moracci 1995, Nucci 1993]
- Sbetagly; Saccharolobus solfataricus [D'Auria 1996a, D'Auria 1997a, D'Auria 1999, Moracci 1996, D'Auria 1997b, Bismuto 2003, Pouwels 2000, D'Auria 1996b, Catanzano 1998, Bismuto 2004, Bismuto 2000, Bismuto 1999]
- Ss-beta-Gly; Saccharolobus solfataricus [Tricone 2001]
- Ssbeta-Glc1; Saccharolobus solfataricus [Gloster 2004]
- Ssbeta-Gly; Saccharolobus solfataricus [Cobucci-Ponzano 2003]
- SsbetaG; Saccharolobus solfataricus [Hancock 2005, Corbett 2001]
- SsbetaGlc1; Saccharolobus solfataricus [Gloster 2006]
- SsbetaGly; Saccharolobus solfataricus [Cobucci-Ponzano 2002, Petzelbauer 1999, Petzelbauer 2000, Petzelbauer 2002a, Petzelbauer 2002b, Febbraio 2003]
- SsGH1; Saccharolobus solfataricus [Gloster 2006]
- sso1353; Saccharolobus solfataricus [Cobucci-Ponzano 2010]
- SSO3019 (locus name); Saccharolobus solfataricus [Hansson 2002a, Kaper 2002, Hancock 2005]

KM (mM):
- 169 oleuropein pH 7.0, 60°C, soluble enzyme; Saccharolobus solfataricus [Briante 2000]
- 21.6 cellobiose pH and temperature not specified in the publication, immobilized enzyme; Saccharolobus solfataricus [Briante 2000]
- 240.4 oleuropein pH 7.0, 70°C, soluble enzyme; Saccharolobus solfataricus [Briante 2000]
- 32.7 cellobiose pH and temperature not specified in the publication, soluble enzyme; Saccharolobus solfataricus [Briante 2000]
- 4.1 2-nitrophenyl beta-D-galactopyranoside pH 7.0, 75°C, soluble enzyme; Saccharolobus solfataricus [Briante 2000]
- 5.3 2-nitrophenyl beta-D-galactopyranoside pH 7.0, 75°C, immobilized enzyme; Saccharolobus solfataricus [Briante 2000]

kcat (1/s):
- 1662 2-nitrophenyl beta-D-galactopyranoside pH 7.0, 75°C, immobilized enzyme; Saccharolobus solfataricus [Briante 2000]
- 1689 2-nitrophenyl beta-D-galactopyranoside pH 7.0, 75°C, soluble enzyme; Saccharolobus solfataricus [Briante 2000]
- 274 oleuropein pH 7.0, 60°C, soluble enzyme; Saccharolobus solfataricus [Briante 2000]
- 350.8 oleuropein pH 7.0, 70°C, soluble enzyme; Saccharolobus solfataricus [Briante 2000]
- 628 cellobiose pH and temperature not specified in the publication, soluble enzyme; Saccharolobus solfataricus [Briante 2000]
- 727 cellobiose pH and temperature not specified in the publication, immobilized enzyme; Saccharolobus solfataricus [Briante 2000]

kcat/KM (1/mM/s):
- 1.46 oleuropein pH 7.0, 70°C, soluble enzyme; Saccharolobus solfataricus [Briante 2000]
- 1.62 oleuropein pH 7.0, 60°C, soluble enzyme; Saccharolobus solfataricus [Briante 2000]
- 19.2 cellobiose pH and temperature not specified in the publication, soluble enzyme; Saccharolobus solfataricus [Briante 2000]
- 313.6 2-nitrophenyl beta-D-galactopyranoside pH 7.0, 75°C, immobilized enzyme; Saccharolobus solfataricus [Briante 2000]
- 33.7 cellobiose pH and temperature not specified in the publication, immobilized enzyme; Saccharolobus solfataricus [Briante 2000]
- 412 2-nitrophenyl beta-D-galactopyranoside pH 7.0, 75°C, soluble enzyme; Saccharolobus solfataricus [Briante 2000]

References:
[D'Auria 1996a] D'Auria, S.; Morana, A.; Febbraio, F.; Vaccaro, C.; De Rosa, M.; Nucci, R. Functional and structural properties of the homogeneous beta-glycosidase from the extreme thermoacidophilic archaeon Sulfolobus solfataricus expressed in Saccharomyces cerevisiae (1996), Protein Expr. Purif., 7, 299-308.
[Cobucci-Ponzano 2010] Cobucci-Ponzano, B.; Aurilia, V.; Riccio, G.; Henrissat, B.; Coutinho, P.M.; Strazzulli, A.; Padula, A.; Corsaro, M.M.; Pieretti, G.; Pocsfalvi, G.; Fiume, I.; Cannio, R.; Rossi, M.; Moracci, M. A new archaeal beta-glycosidase from Sulfolobus solfataricus: seeding a novel retaining beta-glycan-specific glycoside hydrolase family along with the human non-lysosomal glucosylceramidase GBA2 (2010), J. Biol. Chem., 285, 20691-20703.
[D'Auria 1997a] D'Auria, S.; Barone, R.; Rossi, M.; Nucci, R.; Barone, G.; Fessas, D.; Bertoli, E.; Tanfani, F. Effects of temperature and SDS on the structure of beta-glycosidase from the thermophilic archaeon Sulfolobus solfataricus (1997), Biochem. J., 323, 833-840.
[D'Auria 1999] D'Auria, S.; Nucci, R.; Rossi, M.; Gryczynski, I.; Gryczynski, Z.; Lakowicz, J.R. The beta-glycosidase from the hyperthermophilic archaeon Sulfolobus solfataricus: enzyme activity and conformational dynamics at temperatures above 100 degrees C (1999), Biophys. Chem., 81, 23-31.
[Haseltine 1999a] Haseltine, C.; Montalvo-Rodriguez, R.; Carl, A.; Bini, E.; Blum, P. Extragenic pleiotropic mutations that repress glycosyl hydrolase expression in the hyperthermophilic archaeon Sulfolobus solfataricus (1999), Genetics, 152, 1353-1361.
[Moracci 1996] Moracci, M.; Capalbo, L.; Ciaramella, M.; Rossi, M. Identification of two glutamic acid residues essential for catalysis in the beta-glycosidase from the thermoacidophilic archaeon Sulfolobus solfataricus (1996), Protein Eng., 9, 1191-1195.
[D'Auria 1997b] D'Auria, S.; Rossi, M.; Nucci, R.; Irace, G.; Bismuto, E. Perturbation of conformational dynamics, enzymatic activity, and thermostability of beta-glycosidase from archaeon Sulfolobus solfataricus by pH and sodium dodecyl sulfate detergent (1997), Proteins, 27, 71-79.
[Cobucci-Ponzano 2002] Cobucci-Ponzano, B.; Moracci, M.; Lauro, B.; Ciaramella, M.; DAvino, R.; Rossi, M. Ionic network at the C-terminus of the beta-glycosidase from the hyperthermophilic archaeon Sulfolobus solfataricus: Functional role in the quaternary structure thermal stabilization (2002), Proteins, 48, 98-106.
[Bismuto 2003] Bismuto, E.; Febbraio, F.; Limongelli, S.; Briante, R.; Nucci, R. Dynamic fluorescence studies of β-glycosidase mutants from Sulfolobus solfataricus: Effects of single mutations on protein thermostability (2003), Proteins, 51, 10-20.
[Grogan 1991] Grogan, D.W. Evidence that beta-galactosidase of Sulfolobus solfataricus is only one of several activities of a thermostable beta-D-glycosidase (1991), Appl. Environ. Microbiol., 57, 1644-1649.
[Cobucci-Ponzano 2003] Cobucci-Ponzano, B., Perugino, G., Trincone, A., Mazzone, M., Di Lauro, B., Giordano, A., Rossi, M., Moracci, M. Applications in biocatalysis of glycosyl hydrolases from the hyperthermophilic archaeon Sulfolobus solfataricus (2003), Biocatal. Biotransform., 21, 215-221.
[Moracci 1995] Moracci, M.; Nucci, R.; Febbraio, F.; Vaccaro, C.; Vespa, N.; La Cara, F.; Rossi, M. Expression and extensive characterization of a beta-glycosidase from the extreme thermoacidophilic archaeon Sulfolobus solfataricus in Escherichia coli: authenticity of the recombinant enzyme (1995), Enzyme Microb. Technol., 17, 992-997.
[Pouwels 2000] Pouwels, J.; Moracci, M.; Cobucci-Ponzano, B.; Perugino, G.; van der Oost, J.; Kaper, T.; Lebbink, J.H.; de Vos, W.M.; Ciaramella, M.; Rossi, M. Activity and stability of hyperthermophilic enzymes: a comparative study on two archaeal beta-glycosidases (2000), Extremophiles, 4, 157-164.
[D'Auria 1996b] D'Auria, S.; Pellino, F.; La Cara, F.; Barone, R.; Rossi, M.; Nucci, R. Immobilization on chitosan of a thermophilic beta-glycosidase expressed in Saccharomyces cerevisiae (1996), Appl. Biochem. Biotechnol., 61, 157-166.
[Tricone 1995] Tricone, A.; Improta, R.; Gambacorta, A. Enzymatic synthesis of polyol- and masked polyol-glycosides using beta-glycosidase of Sulfolobus (1995), Biocatal. Biotransform., 12, 77-88.
[Hansson 2002a] Hansson, T.; Adlercreutz, P. Enzymatic synthesis of hexyl glycosides from lactose at low water activity and high temperature using hyperthermostable beta-glycosidases (2002), Biocatal. Biotransform., 20, 167-178.
[Kaper 2002] Kaper, T.; Brouns, S.J.; Geerling, A.C.; De Vos, W.M.; Van der Oost, J. DNA family shuffling of hyperthermostable beta-glycosidases (2002), Biochem. J., 368, 461-470.
[Catanzano 1998] Catanzano, F.; Graziano, G.; De Paola, B.; Barone, G.; D'Auria, S.; Rossi, M.; Nucci, R. Guanidine-induced denaturation of beta-glycosidase from Sulfolobus solfataricus expressed in Escherichia coli (1998), Biochemistry, 37, 14484-14490.
[Gloster 2004] Gloster, T.M.; Roberts, S.; Ducros, V.M.; Perugino, G.; Rossi, M.; Hoos, R.; Moracci, M.; Vasella, A.; Davies, G.J. Structural studies of the beta-glycosidase from Sulfolobus solfataricus in complex with covalently and noncovalently bound inhibitors (2004), Biochemistry, 43, 6101-6109.
[Gloster 2006] Gloster, T.M.; Roberts, S.; Perugino, G.; Rossi, M.; Moracci, M.; Panday, N.; Terinek, M.; Vasella, A.; Davies, G.J. Structural, kinetic, and thermodynamic analysis of glucoimidazole-derived glycosidase inhibitors (2006), Biochemistry, 45, 11879-11884.
[Noh 2009] Noh, K.H.; Son, J.W.; Kim, H.J., Oh, D.K. Ginsenoside compound K production from ginseng root extract by a thermostable beta-glycosidase from Sulfolobus solfataricus (2009), Biosci. Biotechnol. Biochem., 73, 316-321.
[Morana 1995] Morana, A.; Moracci, M.; Ottombrino, A.; Ciaramella, M.; Rossi, M.; De Rosa, M. Industrial-scale production and rapid purification of an archaeal beta-glycosidase expressed in Saccharomyces cerevisiae (1995), Biotechnol. Appl. Biochem., 22, 261-268.
[Santin 1996] Santin, M.; Rosso, F.; Sada, A.; Peluso, G.; Improta, R.; Trincone, A. Enzymatic synthesis of 2-beta-D-galactopyranosyloxy ethyl methacrylate (GalEMA) by the thermophilic archeon Sulfolobus solfataricus (1996), Biotechnol. Bioeng., 49, 217-222.
[Petzelbauer 1999] Petzelbauer, I.; Nidetzky, B.; Haltrich, D.; Kulbe, K.D. Development of an ultra-high-temperature process for the enzymatic hydrolysis of lactose. I. The properties of two thermostable beta-glycosidases (1999), Biotechnol. Bioeng., 64, 322-332.
[Petzelbauer 2000] Petzelbauer, I.; Zeleny, R.; Reiter, A.; Kulbe, K.D.; Nidetzky, B. Development of an ultra-high-temperature process for the enzymatic hydrolysis of lactose: II. Oligosaccharide formation by two thermostable beta-glycosidases (2000), Biotechnol. Bioeng., 69, 140-149.
[Petzelbauer 2002a] Petzelbauer, I.; Splechtna, B.; Nidetzky, B. Development of an ultrahigh-temperature process for the enzymatic hydrolysis of lactose. III. Utilization of two thermostable beta-glycosidases in a continuous ultrafiltration membrane reactor and galacto-oligosaccharide formation under steady-state conditions (2002), Biotechnol. Bioeng., 77, 394-404.
[Petzelbauer 2002b] Petzelbauer, I.; Kuhn, B.; Splechtna, B.; Kulbe, K.D.; Nidetzky, B. Development of an ultrahigh-temperature process for the enzymatic hydrolysis of lactose. IV. Immobilization of two thermostable beta-glycosidases and optimization of a packed-bed reactor for lactose conversion (2002), Biotechnol. Bioeng., 77, 619-631.
[Hancock 2005] Hancock, S.M.; Corbett, K.; Fordham-Skelton, A.P.; Gatehouse, J.A.; Davis, B.G. Developing promiscuous glycosidases for glycoside synthesis: residues W433 and E432 in Sulfolobus solfataricus beta-glycosidase are important glucoside- and galactoside-specificity determinants (2005), Chembiochem, 6, 866-875.
[Reuter 1999] Reuter, S.; Rusborg Nygaard, A.; Zimmermann, W. beta-Galactooligosaccharide synthesis with beta-galactosidases from Sulfolobus solfataricus, Aspergillus oryzae, and Escherichia coli (1999), Enzyme Microb. Technol., 25, 509-516.
[Bismuto 2004] Bismuto, E.; Nucci, R.; Febbraio, F.; Tanfani, F.; Gentile, F.; Briante, R.; Scire, A.; Bertoli, E.; Amodeo, P. Effects induced by mono- and divalent cations on protein regions responsible for thermal adaptation in beta-glycosidase from Sulfolobus solfataricus (2004), Eur. Biophys. J., 33, 38-49.
[Corbett 2001] Corbett, K.; Fordham-Skelton, A.P.; Gatehouse, J.A.; Davis, B.G. Tailoring the substrate specificity of the beta-glycosidase from the thermophilic archaeon Sulfolobus solfataricus (2001), FEBS Lett., 509, 355-360.
[Haseltine 1999b] Haseltine, C.; Montalvo-Rodriguez, R.; Bini, E.; Carl, A.; Blum, P. Coordinate transcriptional control in the hyperthermophilic archaeon Sulfolobus solfataricus (1999), J. Bacteriol., 181, 3920-3927.
[Febbraio 2003] Febbraio, F.; Andolfo, A.; Tanfani, F.; Briante, R.; Gentile, F.; Formisano, S.; Vaccaro, C.; Scire, A.; Bertoli, E.; Pucci, P.; Nucci, R. Thermal stability and aggregation of Sulfolobus solfataricus beta-glycosidase are dependent upon the N-epsilon-methylation of specific lysyl residues: critical role of in vivo post-translational modifications (2003), J. Biol. Chem., 279, 10185-10194.
[Briante 2000] Briante, R.; La Cara, F.; Febbraio, F.; Barone, R.; Piccialli, G.; Carolla, R.; Mainolfi, P.; De Napoli, L.; Patumi, M.; Fontanazza, G.; Nucci, R. Hydrolysis of oleuropein by recombinant beta-glycosidase from hyperthermophilic archaeon Sulfolobus solfataricus immobilised on chitosan matrix (2000), J. Biotechnol., 77, 275-286.
[Bismuto 2000] Bismuto, E.; Martelli, P.L.; Casadio, R.; Irace, G. Tryptophanyl fluorescence lifetime distribution of hyperthermophilic beta-glycosidase from molecular dynamics simulation: a comparison with the experimental data (2000), Protein Sci., 9, 1730-1742.
[Bismuto 1999] Bismuto, E.; Nucci, R.; Rossi, M.; Irace, G. Structural and dynamic aspects of beta-glycosidase from mesophilic and thermophilic bacteria by multitryptophanyl emission decay studies (1999), Proteins, 35, 163-172.
[Tricone 2001] Tricone, A.M.; Pagnotta, E.; Rossi, M.; Mazzone, M.; Moracci., M. Enzymatic synthesis of 2-deoxy-beta-glucosides and stereochemistry of beta-glycosidase from Sulfolobus solfataricus on glucal (2001), Tetrahedron Asymmetry, 12, 2783-2787.
[Nucci 1993] Nucci, R.; Moracci, M.; Vaccaro, C.; Vespa, N.; Rossi, M. Exo-glucosidase activity and substrate specificity of the beta-glycosidase isolated from the extreme thermophile Sulfolobus solfataricus (1993), Biotechnol. Appl. Biochem., 17, 239-250.
[Perugino 2003] Perugino, G.; Trincone, A.; Giordano, A.; van der Oost, J.; Kaper, T.; Rossi, M.; Moracci, M. Activity of hyperthermophilic glycosynthases is significantly enhanced at acidic pH (2003), Biochemistry, 42, 8484-8493.
[Shin 2017] Shin, K.C.; Choi, H.Y.; Seo, M.J.; Oh, D.K. Improved conversion of ginsenoside Rb to compound K by semi-rational design of Sulfolobus solfataricus beta-glycosidase (2017), AMB Express, 7, 186 .
[Nguyen 2016] Nguyen, T.T.; Kim, S.B.; Kim, N.M.; Kang, C.; Chung, B.; Park, J.S.; Kim, D. Production of steviol from steviol glucosides using beta-glycosidase from Sulfolobus solfataricus (2016), Enzyme Microb. Technol., 93-94, 157-165 .
[Choi 2018] Choi, J.H.; Shin, K.C.; Oh, D.K. An L213A variant of beta-glycosidase from Sulfolobus solfataricus with increased alpha-L-arabinofuranosidase activity converts ginsenoside Rc to compound K (2018), PLoS ONE, 13, e0191018 .
[Shin 2015] Shin, K.; Choi, H.; Seo, M.; Oh, D. Compound K production from red ginseng extract by beta-glycosidase from Sulfolobus solfataricus supplemented with alpha-L-arabinofuranosidase from Caldicellulosiruptor saccharolyticus (2015), PLoS ONE, 10, e0145876 .